Organism: Homo sapiens

Ligands in cell-cell communication lists:
1. BTLA (B- and T-lymphocyte attenuator): listed by Baccin 2019 (via LIANA), CellTalkDB, ICELLNET (via LIANA), ICELLNET v2, LRdb, NicheNet v2, OmniPath ligrecextra, Ramilowski 2015, connectomeDB2020, iTALK; Checkpoint: B7; plasma membrane ligand; literature supported; checkpoint; PMID 12796776

Receptor: VTCN1
Protein name: V-set domain-containing T-cell activation inhibitor 1